cAMP-dependent protein kinase type II-alpha regulatory subunit (gene PRKAR2A, UniProt P13861, HMDBP08138, locus 3p21.3-p21.2)

Organism: Homo sapiens
General function: Involved in cAMP-dependent protein kinase regulator activity
Specific function: Type II regulatory chains mediate membrane association by binding to anchoring proteins, including the MAP2 kinase
Domains: cNMP_binding (PF00027), RIIa (PF02197)

Associated metabolites
Cyclic AMP

Gene Ontology
Component: protein complex; macromolecular complex; camp-dependent protein kinase complex
Function: protein kinase regulator activity; kinase regulator activity; camp-dependent protein kinase regulator activity; enzyme regulator activity
Process: regulation of protein amino acid phosphorylation; regulation of protein modification process; regulation of cellular protein metabolic process; biological regulation; regulation of biological process; regulation of metabolic process; regulation of cellular metabolic process; regulation of cellular process; signal transduction

References
PMID 18669648, PMID 19690332, PMID 18691976, PMID 19369195, PMID 17081983, PMID 18088087, PMID 19413330, PMID 17487921, PMID 17287340, PMID 18318008, PMID 19007248, PMID 12509440, PMID 16807684, PMID 2540040, PMID 9003463, PMID 11823486